L-methionine biosynthesis via de novo pathway in Granulibacter bethesdensis (strain ATCC BAA-1260 / CGDNIH1)

Class: Amino-acid biosynthesis

Sub-pathway: O-acetyl-L-homoserine from L-homoserine
Step 1 of 1: Homoserine O-acetyltransferase, gene metXA (GbCGDNIH1_0142), UniProt Q0BVW2, EC 2.3.1.31
  L-homoserine + acetyl-CoA = O-acetyl-L-homoserine + CoA [RHEA:13701]
  Location: Cytoplasm
  Evidence for the pathway: by sequence model
